Curated chemical-gene interactions, Comparative Toxicogenomics Database
Organism: Cavia porcellus

The compound results in increased activity of protein:
- AHR (PMID 12926901)

Compound: Plant Extracts (MeSH D010936)
